A KEGG ortholog group

Pathways
  Ribosome biogenesis in eukaryotes (map03008)
  Nucleocytoplasmic transport (map03013)
  mRNA surveillance pathway (map03015)
  Amyotrophic lateral sclerosis (map05014)
  Influenza A (map05164)
  Herpes simplex virus 1 infection (map05168)

Functional classification
  KEGG Orthology (KO) > Brite Hierarchies > Protein families: genetic information processing > Messenger RNA biogenesis
  KEGG Orthology (KO) > Brite Hierarchies > Protein families: genetic information processing > Ribosome biogenesis
  Messenger RNA biogenesis > Eukaryotic type > mRNA surveillance and transport factors > Transport factors > Nuclear pore complex
  Messenger RNA biogenesis > Eukaryotic type > mRNA surveillance and transport factors > mRNA cycle factors > Stress granule specific factors
  Ribosome biogenesis > Eukaryotic type > Pre-60S particles > Export and cytoplasmic maturation factors

The ortholog described above: nuclear RNA export factor
KEGG ortholog K14284
Symbol: NXF, TAP, MEX67

Genes in model organisms
  Homo sapiens (human): NXF1, NXF5, NXF3, NXF2, NXF2B
  Mus musculus (house mouse): Nxf7, Nxf3, Nxf1, Nxf2
  Drosophila melanogaster (fruit fly): sbr, nxf4, Nxf3
  Caenorhabditis elegans (nematode): nxf-1, nxf-2
  Saccharomyces cerevisiae (budding yeast): MEX67
  Rattus norvegicus (rat): Nxf3, Nxf2, Nxf7, Nxf1, Nxf5
  Danio rerio (zebrafish): nxf1b, nxf1a
  Schizosaccharomyces pombe (fission yeast): mex67

Cross-references
  TC: 3.A.18.1 3.A.22.1 1.I.1.1

References
  Levesque L et al. RNA export mediated by tap involves NXT1-dependent interactions with the nuclear pore complex. J Biol Chem 276:44953-62 (2001) doi:10.1074/jbc.M106558200
  Hautbergue GM et al. Mutually exclusive interactions drive handover of mRNA from export adaptors to TAP. Proc Natl Acad Sci U S A 105:5154-9 (2008) doi:10.1073/pnas.0709167105
  Braun IC et al. TAP binds to the constitutive transport element (CTE) through a novel RNA-binding motif that is sufficient to promote CTE-dependent RNA export from the nucleus. EMBO J 18:1953-65 (1999) doi:10.1093/emboj/18.7.1953
